Regulon: Glycine regulon
Organism: Rhizobium leguminosarum bv. viciae 3841
Source: RegPrecise 3
Regulator type: RNA regulatory element
Size: 1 genes in 1 operons
Method: comparative genomics reconstruction; positions are relative to the first gene's start codon
Biological process: Glycine metabolism
Effector: Glycine
Regulator family: RF00504
Regulog: Glycine - Rhizobiales

Regulated operons:
Operon gcvT
  Element: CAACCTTGTTGGGAG... at -248 (score 56.6); GACGGAACTCTGGAG... at -156 (score 52)
  gcvT (RL2572): Aminomethyltransferase (glycine cleavage system T protein) (EC 2.1.2.10)
